MNXR202503: reaction in the MetaNetX namespace

Reaction: reduced [NADPH--hemoprotein reductase] + tetradecanoate + O2 = oxidized [NADPH--hemoprotein reductase] + 7-hydroxytetradecanoate + H2O
Not balanced or not checked.
Compounds:
- reduced [NADPH--hemoprotein reductase] (MNXM1090405; rheaG:11964)
- tetradecanoate (MNXM314; chebi:30807), C14H27O2, charge -1, SMILES CCCCCCCCCCCCCC(=O)[O-]
- O2 (MNXM735438; chebi:15379), O2, charge 0, SMILES O=O
- oxidized [NADPH--hemoprotein reductase] (MNXM1090406; rheaG:11965)
- 7-hydroxytetradecanoate (MNXM1379535; chebi:195419), C14H27O3, charge -1, SMILES CCCCCCCC(O)CCCCCC(=O)[O-]
- H2O (WATER; mnx:WATER), H2O, charge 0, SMILES [H]O[H]

The same reaction in each source database:
- Rhea 76727: tetradecanoate + reduced [NADPH--hemoprotein reductase] + O2 = 7-hydroxytetradecanoate + oxidized [NADPH--hemoprotein reductase] + H2O + H(+)
